A KEGG ortholog group

## Functional classification
* KEGG Orthology (KO) > Brite Hierarchies > Protein families: signaling and cellular processes > G protein-coupled receptors
* G protein-coupled receptors > Rhodopsin family > Others > Orphan GPCRs / unclassified GPCRs

The ortholog described above: G protein-coupled receptor 22
KEGG ortholog K04319
Symbol: GPR22

## Genes in model organisms
* Homo sapiens (human): GPR22
* Mus musculus (house mouse): Gpr22
* Rattus norvegicus (rat): Gpr22
* Danio rerio (zebrafish): gpr22b, gpr22a

## References
* O'Dowd BF et al. Cloning and chromosomal mapping of four putative novel human G-protein-coupled receptor genes. Gene 187:75-81 (1997) PMID:9073069
